5-[(5-phospho-1-deoxy-D-ribulos-1-ylamino)methylideneamino]-1-(5-phospho-D-ribosyl)imidazole-4-carboxamide (cpd16791) in ModelSEED biochemistry

Formed in:
- phosphoribosylformiminoaicar-phosphate <=> 5-[(5-phospho-1-deoxy-D-ribulos-1-ylamino)methylideneamino]-1-(5-phospho-D-ribosyl)imidazole-4-carboxamide (rxn12992)
Consumed in:
- L-Glutamine + 5-[(5-phospho-1-deoxy-D-ribulos-1-ylamino)methylideneamino]-1-(5-phospho-D-ribosyl)imidazole-4-carboxamide <=> L-Glutamate + H+ + D-erythro-imidazol-glycerol-phosphate + AICAR (rxn12993)